Caption: Possible regulation model of the lncRNA973 responses to salt-stress pathway. The lncRNA973 acts as a positive regulator that responses to salt-stress in cotton. LncRNA973 may increase the salt tolerance of cotton by inducing the expression of transcription factors MYB5, WRKY46, ERF62, NAC29 and other downstream genes SOD, CAT, POD, NHX7, P5CS, RBOHB, RBOHD, which are important salt-responsive genes. Arrows indicate facilitating expression and dotted line indicates an undetermined regulatory relationship
Paper: The long non-coding RNA lncRNA973 is involved in cotton response to salt stress. Xiaopei Zhang, et al. BMC Plant Biol. 2019;19:459. PMC6822370, F7
Pathway figure: Possible regulation model of the lncRNA973 responses to salt-stress pathway
